Type: protein
Organism: Homo sapiens

Targets:
1. [this protein] up-regulates Excitatory_synaptic_transmission (phenotype) (indirect). PMID 24564659
2. [this protein] up-regulates the activity of GNA15 by binding. PMID 37742189, PMID 35302493
3. [this protein] up-regulates the activity of GNAI1 by binding. PMID 35302493
4. [this protein] up-regulates the activity of GNAI2 by binding. PMID 35302493
5. [this protein] up-regulates the activity of GNAO1 by binding. PMID 37742189, PMID 35302493
6. [this protein] up-regulates the activity of GNAS by binding. PMID 20055706
7. [this protein] up-regulates the activity of GNAZ by binding. PMID 35302493
8. [this protein] up-regulates the quantity of calcium(2+) (small molecule) by relocalization. PMID 29953871

Regulator: GRM2
Identifier: Q14416
Protein name: Metabotropic glutamate receptor 2